Synthesis of (Sp)Pd(H)Cl and Proposed Decomposition Pathways under the Reaction Conditions
Reaction of O2 with [(−)-Sparteine]Pd(H)Cl: Evidence for an Intramolecular [H–L]+ “Reductive Elimination” Pathway. Nattawan Decharin, et al. J Am Chem Soc. ;133(34):13268-13271. PMC3161160, S3
